EC 4.2.1.39: gluconate dehydratase (BRENDA)
Reaction: D-gluconate = 2-dehydro-3-deoxy-D-gluconate + H2O
Class: Lyases > Carbon-oxygen lyases > Hydro-lyases
Synonyms: dehydratase, gluconate, D-gluconate dehydratase, GAD, GlcD, gluconate dehydratase, GNAD, TTX1156, HVO_1488, TTX_1156
BRENDA pathways: Entner Doudoroff pathway; degradation of sugar acids
KEGG pathways: Galactose metabolism; Microbial metabolism in diverse environments; Pentose phosphate pathway
MetaCyc pathways: D-galactonate degradation; Entner-Doudoroff pathway II (non-phosphorylative); Entner-Doudoroff pathway III (semi-phosphorylative)

Protein:
- Clostridium pasteurianum, Agrobacterium tumefaciens, Aspergillus niger, Clostridium sp., Clostridium aceticum, Clostridium beijerinckii, Clostridium butyricum, Clostridium roseum, Clostridium tetanomorphum, halophilic archaeon, halophilic archaeon M6, Thermoplasma acidophilum, Penicillium chrysogenum, Escherichia coli, Penicillium oxalicum, Penicillium citrinum, Saccharolobus solfataricus, Achromobacter xylosoxidans, Saccharolobus solfataricus P2, Salmonella enterica subsp. enterica serovar Enteritidis, Salmonella enterica subsp. enterica serovar Enteritidis P125109 [Bender 1973, Kersters 1975, Gottschalk 1982, Bender 1974, Andreesen 1969, Bender 1971, Tomlinson 1973, Bugden 1986, Pitt 1985, Zablotny 1967, Elshafel 1987, Hassan 1986, Kim 2005, Kim 2008a, Kim 2008b, Nunn 2010, Wichelecki 2014]
- i.e. Rhodopseudomonas sphaeroides; Cereibacter sphaeroides [Kersters 1975]
- not in many other methylotrophic bacteria; Methylobacterium mesophilicum [Green 1984]
- properties are conspiciously different from those of Clostridium pasteurianum; Alcaligenes sp., Alcaligenes sp. M250 [Kersters 1975]
- gad (G4RJQ1); Thermoproteus tenax, Thermoproteus tenax Kra 1, Thermoproteus tenax DSM 2078 [Matsubara 2014a, Matsubara 2014b]
- gad (Q6L1T2); Picrophilus torridus [Reher 2010]
- gnaD (D4GYD4); Haloferax volcanii, Haloferax volcanii DSM 3757 [Sutter 2016]

Natural substrates and products:
- gluconate dehydratase being active only with C6 metabolites; Saccharolobus solfataricus, Saccharolobus solfataricus P2 [Nunn 2010]
- D-gluconate -> 2-dehydro-3-deoxy-D-gluconate + H2O; Saccharolobus solfataricus, Saccharolobus solfataricus P2, Salmonella enterica subsp. enterica serovar Enteritidis, Salmonella enterica subsp. enterica serovar Enteritidis P125109 [Kim 2008b, Nunn 2010, Wichelecki 2014]
- D-gluconate -> 2-dehydro-3-deoxy-D-gluconate + H2O (key enzyme in the non-phosphorylated Entner-Doudoroff pathway); Saccharolobus solfataricus [Kim 2005]
- D-gluconate -> 2-dehydro-3-deoxy-D-gluconate + H2O (substrate specificity 100%); Achromobacter xylosoxidans [Kim 2008a]
- D-gluconate -> ?; Clostridium pasteurianum [Bender 1971]
- D-gluconate -> ? (enzyme only active during growth on gluconate); Clostridium butyricum, Clostridium tetanomorphum, Clostridium beijerinckii, Escherichia coli [Bender 1971, Zablotny 1967]
- D-gluconate -> ? (first enzyme in modified Entner-Doudoroff pathway); Clostridium pasteurianum, Clostridium aceticum, halophilic archaeon, halophilic archaeon M6, Thermoplasma acidophilum [Bender 1973, Andreesen 1969, Tomlinson 1973, Bugden 1986]
- D-gluconate -> ? (involved in conventional Entner-Doudoroff pathway for gluconate utilization); Escherichia coli [Zablotny 1967]
- D-gluconate -> ? (involved in glucose metabolism); Thermoplasma acidophilum [Bugden 1986]

Substrates and products:
- only substrate is D-gluconate, not: D-galactonate, D-galactarate, D-galacturonate, 6-phospho-D-gluconate, D-arabonate, D-xylonate, L-mannonate, D-glucoheptonate; Clostridium pasteurianum [Bender 1973]
- specific for aldonic acids with 5 or 6 carbon atoms, having hydroxyl groups at C-2 and C-3 in L-threo configuration, no activity with various other compounds tested; Alcaligenes sp., Alcaligenes sp. M250 [Kersters 1975]
- the enzyme catalyzes the specific dehydration of gluconate and does not utilize galactonate at significant rates; Haloferax volcanii, Haloferax volcanii DSM 3757 [Sutter 2016]
- xylonate (10 mM) is not utilized; Picrophilus torridus [Reher 2010]
- D-arabonate -> ? (44% of activity with D-gluconate); Penicillium citrinum [Hassan 1986]
- D-arabonate -> ? (substrate specificity 4%); Achromobacter xylosoxidans [Kim 2008a]
- D-fuconate -> ? (15% of activity with D-gluconate); Alcaligenes sp., Alcaligenes sp. M250 [Kersters 1975]
- D-fuconate -> ? (substrate specificity 18%); Achromobacter xylosoxidans [Kim 2008a]
- D-galactoheptonate -> 2-dehydro-3-deoxy-D-galactoheptonate + H2O (1.6% of the activity with D-gluconate); Saccharolobus solfataricus [Kim 2005]
- D-galactonate -> 2-dehydro-3-deoxy-D-galactonate + H2O; Picrophilus torridus [Reher 2010]
- D-galactonate -> 2-dehydro-3-deoxy-D-galactonate + H2O (2.8% of the activity with D-gluconate. Studies by other groups reveal a catalytic efficiency of 20% for D-galactonate compared to D-gluconate); Saccharolobus solfataricus [Kim 2005]
- D-galactonate -> 2-dehydro-3-deoxy-D-galactonate + H2O (low activity); Haloferax volcanii, Haloferax volcanii DSM 3757 [Sutter 2016]
- D-galactonate -> 2-dehydro-3-deoxy-D-galactonate + H2O (substrate specificity 14%); Achromobacter xylosoxidans [Kim 2008a]
- D-galactonate -> ? (85% of activity with D-gluconate); Penicillium citrinum [Hassan 1986]
- D-gluconate -> 2-dehydro-3-deoxy-D-gluconate; Clostridium pasteurianum, Alcaligenes sp., Alcaligenes sp. M250 [Bender 1973, Kersters 1975]
- D-gluconate -> 2-dehydro-3-deoxy-D-gluconate + H2O; Penicillium citrinum, Saccharolobus solfataricus, Thermoproteus tenax, Thermoproteus tenax Kra 1, Haloferax volcanii, Haloferax volcanii DSM 3757 [Hassan 1986, Kim 2005, Matsubara 2014a, Sutter 2016]
- D-gluconate -> 2-dehydro-3-deoxy-D-gluconate + H2O (no activity with D-galactopnate and D-xylonate); Thermoproteus tenax, Thermoproteus tenax Kra 1 [Matsubara 2014a]
- D-mannonate -> ? (16% of activity with D-gluconate); Clostridium aceticum [Andreesen 1969]
- D-mannonate -> ? (74% of activity with D-gluconate); Penicillium citrinum [Hassan 1986]
- D-mannonate -> ? (substrate specificity 13%); Achromobacter xylosoxidans [Kim 2008a]
- D-ribonate -> ? (substrate specificity 11%); Achromobacter xylosoxidans [Kim 2008a]
- D-xylonate -> ? (89% of activity with D-gluconate); Alcaligenes sp., Alcaligenes sp. M250 [Kersters 1975]
- D-xylonate -> ? (substrate specificity 82%); Achromobacter xylosoxidans [Kim 2008a]
- DL-isovalerate -> ? (substrate specificity 11%); Achromobacter xylosoxidans [Kim 2008a]
- gluconate -> 2-dehydro-3-deoxy-D-gluconate + H2O; Picrophilus torridus [Reher 2010]
- L-arabonate -> ? (49% of activity with D-gluconate); Penicillium citrinum [Hassan 1986]
- L-arabonate -> ? (substrate specificity 2%); Achromobacter xylosoxidans [Kim 2008a]
- L-mannonate -> ? (substrate specificity 10%); Achromobacter xylosoxidans [Kim 2008a]

Metals and ions:
- Cd2+ (the enzyme is activated by the presence of Co2+, Mg2+, Ni2+, Cd2+); Thermoproteus tenax [Matsubara 2014a]
- Co2+ (1 mM, activates. Presence of one Co2+ per enzyme monomer); Saccharolobus solfataricus [Kim 2005]
- Co2+ (200% activation at 30 mM); Penicillium citrinum [Hassan 1986]
- Co2+ (Fe2+ best activator, Mn2+, Co2+, Mg2+ can partially replace); Clostridium pasteurianum, Clostridium aceticum [Bender 1973, Gottschalk 1982, Andreesen 1969]
- Co2+ (the enzyme is activated by the presence of Co2+, Mg2+, Ni2+, Cd2+); Thermoproteus tenax [Matsubara 2014a]
- Fe2+; Clostridium pasteurianum, halophilic archaeon [Bender 1973, Tomlinson 1973]
- Fe2+ (Fe2+ and sulfhydryl compound required); Clostridium aceticum [Andreesen 1969]
- Fe2+ (at 2 mM most effective, activates and reactivates after O2 inactivation, probably two distinct sites for activation and reactivation, Mn2+, Co2+, Mg2+ can partially replace); Clostridium pasteurianum [Gottschalk 1982]
- Mg2+ (1 mM, activates); Saccharolobus solfataricus [Kim 2005]
- Mg2+ (100% activation at 1 mM); Alcaligenes sp. [Kersters 1975]
- Mg2+ (Fe2+ best activator, Mn2+, Co2+, Mg2+ can partially replace); Clostridium pasteurianum, Alcaligenes sp., Clostridium aceticum [Bender 1973, Kersters 1975, Gottschalk 1982, Andreesen 1969]
- Mg2+ (is required); Picrophilus torridus [Reher 2010]
- Mg2+ (not); Penicillium citrinum [Hassan 1986]
- Mg2+ (required); halophilic archaeon [Tomlinson 1973]
- Mg2+ (the enzyme is activated by the presence of Co2+, Mg2+, Ni2+, Cd2+); Thermoproteus tenax [Matsubara 2014a]
- Mn2+ (1 mM, activates); Saccharolobus solfataricus [Kim 2005]
- Mn2+ (40% activation at 30 mM); Penicillium citrinum [Hassan 1986]
- Mn2+ (50% activation at 0.1 mM, 30% activation at 1 mM); Alcaligenes sp. [Kersters 1975]
- Mn2+ (Fe2+ most effective, Mn2+, Co2+, Mg2+ can partially replace); Clostridium pasteurianum, Alcaligenes sp., Clostridium aceticum [Bender 1973, Kersters 1975, Gottschalk 1982, Andreesen 1969]
- Ni2+ (1 mM, activates); Saccharolobus solfataricus [Kim 2005]
- Ni2+ (the enzyme is activated by the presence of Co2+, Mg2+, Ni2+, Cd2+); Thermoproteus tenax [Matsubara 2014a]

Activators (+):
- activation necessary prior to fermentation use; Clostridium pasteurianum [Bender 1974]
- several metabolites tested, but without effect; Clostridium pasteurianum [Bender 1973]
- sulfhydryl compounds (Fe2+ and sulfhydryl compound required, cysteine, Na-thioglycollate, and glutathione equally effective); Clostridium aceticum [Andreesen 1969]
- sulfhydryl compounds (e.g. 2-mercaptoethanol or dithiothreitol, activate and inhibit); Clostridium pasteurianum [Gottschalk 1982, Bender 1974]

Inhibitors (-):
- 2-mercaptoethanol; Clostridium pasteurianum [Bender 1973]
- 2-mercaptoethanol (1 mM, 17% inhibition); Saccharolobus solfataricus [Kim 2005]
- 2-mercaptoethanol (56% inhibition at 10 mM); Clostridium pasteurianum [Gottschalk 1982]
- Ca2+; Alcaligenes sp. [Kersters 1975]
- Co2+; Alcaligenes sp. [Kersters 1975]
- dithiothreitol; Clostridium pasteurianum [Bender 1973]
- dithiothreitol (1 mM, 24% inhibition); Saccharolobus solfataricus [Kim 2005]
- dithiothreitol (63% inhibition at 10 mM); Clostridium pasteurianum [Gottschalk 1982]
- EDTA; Clostridium pasteurianum, Saccharolobus solfataricus [Bender 1973, Kersters 1975, Kim 2005]
- EDTA (70% inhibition at 0.1 mM); Alcaligenes sp. [Kersters 1975]
- Fe2+ (deactivates the enzyme); Thermoproteus tenax [Matsubara 2014a]
- glutathione (1 mM, 41% inhibition); Saccharolobus solfataricus [Kim 2005]
- L-cysteine; Clostridium pasteurianum [Bender 1973]
- L-cysteine (35% inhibition at 10 mM); Clostridium pasteurianum [Gottschalk 1982]
- Ni2+; Alcaligenes sp. [Kersters 1975]
- p-chloromercuribenzoate; Clostridium pasteurianum [Bender 1973, Kersters 1975]
- p-chloromercuribenzoate (30% inhibition at 0.01 mM); Alcaligenes sp. [Kersters 1975]
- sulfhydryl compounds; Clostridium pasteurianum [Bender 1973, Gottschalk 1982]
- Zn2+; Alcaligenes sp. [Kersters 1975]

KM:
- 0.45 mM for D-gluconate; Saccharolobus solfataricus [Kim 2005]
- 12.5 mM for D-gluconate; Penicillium citrinum [Hassan 1986]
- 2 mM for D-galactonate; Picrophilus torridus [Reher 2010]
- 2.5 mM for gluconate; Picrophilus torridus [Reher 2010]
- 20.8 mM for D-gluconate; Alcaligenes sp. [Kersters 1975]
- 3 mM for D-gluconate (pH 7.5, 42°C); Haloferax volcanii [Sutter 2016]
- 5.4 mM for D-gluconate; Thermoplasma acidophilum [Bugden 1986]
- 5.5 mM for D-gluconate; Clostridium pasteurianum [Bender 1973]

kcat:
- 760 s-1 for D-gluconate; Saccharolobus solfataricus [Kim 2005]

Specific activity:
- buffer-dependent; Penicillium citrinum [Hassan 1986]
- 0.001 µmol/min/mg (cell-free extracts, gluconate-grown); Clostridium beijerinckii [Bender 1971]
- 0.002 µmol/min/mg (nitrogen source urea); Achromobacter xylosoxidans [Kim 2008a]
- 0.01 µmol/min/mg (cell-free extracts, gluconate-grown); Clostridium tetanomorphum [Bender 1971]
- 0.011 µmol/min/mg (carbon source DL-glutamate); Achromobacter xylosoxidans [Kim 2008a]
- 0.013 µmol/min/mg (carbon source DL-alanine); Achromobacter xylosoxidans [Kim 2008a]
- 0.019 µmol/min/mg (nitrogen source bacto peptone); Achromobacter xylosoxidans [Kim 2008a]
- 0.023 µmol/min/mg (cell-free extracts, glucose-grown); halophilic archaeon [Tomlinson 1973]
- 0.025 µmol/min/mg (carbon source D-glucose); Achromobacter xylosoxidans [Kim 2008a]
- 0.027 µmol/min/mg (carbon source D-galactose); Achromobacter xylosoxidans [Kim 2008a]
- 0.027 µmol/min/mg (nitrogen source yeast extract); Achromobacter xylosoxidans [Kim 2008a]
- 0.031 µmol/min/mg (nitrogen source (NH4)SO4); Achromobacter xylosoxidans [Kim 2008a]
- 0.031 µmol/min/mg (nitrogen source glucosamine); Achromobacter xylosoxidans [Kim 2008a]
- 0.036 µmol/min/mg (nitrogen source H4NO3); Achromobacter xylosoxidans [Kim 2008a]
- 0.038 µmol/min/mg (carbon source D-galactonate); Achromobacter xylosoxidans [Kim 2008a]
- 0.04 µmol/min/mg (nitrogen source casamino acid); Achromobacter xylosoxidans [Kim 2008a]
- 0.041 µmol/min/mg (cell-free extracts, gluconate-grown); Clostridium butyricum [Bender 1971]
- 0.042 µmol/min/mg (carbon source maltose); Achromobacter xylosoxidans [Kim 2008a]
- 0.046 µmol/min/mg (carbon source D-arabinose); Achromobacter xylosoxidans [Kim 2008a]
- 0.05 µmol/min/mg (nitrogen source NH4Cl); Achromobacter xylosoxidans [Kim 2008a]
- 0.057 µmol/min/mg (carbon source sucrose); Achromobacter xylosoxidans [Kim 2008a]
- 0.08 µmol/min/mg (cell-free extracts, gluconate-grown); Clostridium roseum [Bender 1971]
- 0.083 µmol/min/mg (cell-free extracts, gluconate-grown); Clostridium pasteurianum [Bender 1971]
- 0.111 µmol/min/mg (nitrogen source malt extract); Achromobacter xylosoxidans [Kim 2008a]
- 0.13 µmol/min/mg (carbon source D-gluconate); Achromobacter xylosoxidans [Kim 2008a]
- 0.5 µmol/min/mg (cell-free extract, fructose grown); Clostridium aceticum [Andreesen 1969]
- 10 µmol/min/mg (cell-free extract, gluconate grown); Clostridium aceticum [Andreesen 1969]
- 10.2 µmol/min/mg; Alcaligenes sp. [Kersters 1975]
- 132 µmol/min/mg; Clostridium pasteurianum [Bender 1973, Gottschalk 1982]
- 1420 µmol/min/mg (cell-free extracts, gluconate-grown); Penicillium chrysogenum [Pitt 1985]
- 2000 µmol/min/mg (cell-free extracts); Thermoplasma acidophilum [Bugden 1986]
- 26.04 µmol/min/mg; Saccharolobus solfataricus [Kim 2005]
- 30 µmol/min/mg (pH 7.5, 42°C); Haloferax volcanii [Sutter 2016]
- 483 µmol/min/mg (cell-free sucrose-grown); Penicillium chrysogenum [Pitt 1985]

Function:
- metabolism (the enzyme is involved in the non-phosphorylative version of the Entner-Doudoroff pathway, overview. In vitro kinetic analyses of glucose dehydrogenase, gluconate dehydratase, and KDG-aldolase from Sulfolobus solfataricus show, that these enzymes are also capable of catalyzing the catabolism of galactose, the C4 epimer of glucose, to pyruvate and glyceraldehyde. Gluconate dehydratase is active only with C6 metabolites, thus it is not involved in the C5-specific branch of the non-phosphorylative version of the Entner-Doudoroff pathway); Saccharolobus solfataricus [Nunn 2010]
- physiological function (a knockout mutant of GAD loses the ability to grow on glucose. Following a prolonged incubation period, GAD is functionally replaced by xylonate dehydratase); Haloferax volcanii [Sutter 2016]

Post-translational modification:
- phosphoprotein (phosphorylation and dephosphorylation control the activity of D-gluconate dehydratase, loss of activity by dephosphorylation); Saccharolobus solfataricus [Kim 2005]

Subunits:
- number of sulfhydryl groups; Clostridium pasteurianum [Bender 1973]
- x * 44000, SDS-PAGE; Thermoproteus tenax [Matsubara 2014a]
- x * 44040, calculated from sequence; Thermoproteus tenax [Matsubara 2014a]
- dimer (2 * 64000, SDS-PAGE); Clostridium pasteurianum [Bender 1973, Gottschalk 1982]
- homooctamer (8 * 44000, SDS-PAGE); Picrophilus torridus [Reher 2010]
- homotetramer; Achromobacter xylosoxidans [Kim 2008a]
- octamer (8 * 44000, SDS-PAGE); Saccharolobus solfataricus [Kim 2005]
- octamer (8 * 45800, calculated from sequence); Haloferax volcanii [Sutter 2016]

Molecular weight:
- 118000 Da (sucrose density gradient centrifugation); Clostridium pasteurianum [Bender 1973]
- 131000 Da (sedimentation equilibrium, gel filtration); Clostridium pasteurianum [Bender 1973, Gottschalk 1982]
- 270000 Da (native enzyme, tetramer); Achromobacter xylosoxidans [Kim 2008a]
- 270000 Da (thin-layer chromatography); Alcaligenes sp. [Kersters 1975]
- 340000 Da (gel filtration); Picrophilus torridus, Haloferax volcanii [Reher 2010, Sutter 2016]
- 350000 Da (gel filtration); Saccharolobus solfataricus [Kim 2005]
- 44000 Da (8 * 44000, SDS-PAGE); Saccharolobus solfataricus, Picrophilus torridus [Kim 2005, Reher 2010]
- 44000 Da (x * 44000, SDS-PAGE); Thermoproteus tenax [Matsubara 2014a]
- 44040 Da (x * 44040, calculated from sequence); Thermoproteus tenax [Matsubara 2014a]
- 44730 Da (rGNAD, His-tagged, calculated); Saccharolobus solfataricus [Kim 2008b]
- 45000 Da (rGNAD, His-tagged, determined by SDS-PAGE); Saccharolobus solfataricus [Kim 2008b]
- 56000 Da (rGNAD, Trx-fusion, determined by SDS-PAGE); Saccharolobus solfataricus [Kim 2008b]
- 62000 Da (determined by SDS-PAGE); Achromobacter xylosoxidans [Kim 2008a]
- 63410 Da (calculated); Achromobacter xylosoxidans [Kim 2008a]
- 64000 Da (2 * 64000, SDS-PAGE); Clostridium pasteurianum [Bender 1973, Gottschalk 1982]
- 71000 Da (rGNAD, GST-fusion, determined by SDS-PAGE); Saccharolobus solfataricus [Kim 2008b]

pH optimum:
- 6; Picrophilus torridus, Thermoproteus tenax [Reher 2010, Matsubara 2014a]
- 6.5-7.5; Saccharolobus solfataricus [Kim 2005]
- 7.3-7.8; Clostridium pasteurianum [Bender 1973, Gottschalk 1982]
- 7.5 (standard assay condition); Achromobacter xylosoxidans, Saccharolobus solfataricus [Kim 2008a, Kim 2008b]
- 7.6 (enzyme assay at); Clostridium butyricum, Clostridium tetanomorphum, Clostridium beijerinckii, Clostridium roseum [Bender 1971]
- 7.8 (enzyme assay at); Clostridium aceticum [Andreesen 1969]
- 8 (enzyme assay at); Thermoplasma acidophilum [Bugden 1986]
- 8.4-8.8; Alcaligenes sp. [Kersters 1975]
- 8.5; Penicillium citrinum [Hassan 1986]
- 8.5 (optimal activity); Achromobacter xylosoxidans [Kim 2008a]
- 8.6 (enzyme assay at); halophilic archaeon [Tomlinson 1973]

pH range:
- 4.5-8.1 (50% of activity at pH 8.1 and at pH 4.5); Picrophilus torridus [Reher 2010]
- 6-9; Clostridium pasteurianum [Bender 1973]

Temperature optimum:
- 25 °C (enzyme assay at); Clostridium pasteurianum, Penicillium chrysogenum [Bender 1973, Gottschalk 1982, Pitt 1985]
- 30 °C (enzyme assay at); Alcaligenes sp., halophilic archaeon [Kersters 1975, Tomlinson 1973]
- 30 °C (standard assay condition); Achromobacter xylosoxidans, Saccharolobus solfataricus [Kim 2008a, Kim 2008b]
- 40 °C; Penicillium chrysogenum, Penicillium oxalicum, Penicillium citrinum [Elshafel 1987, Hassan 1986]
- 50 °C; Penicillium chrysogenum [Elshafel 1987]
- 50 °C (optimal activity); Achromobacter xylosoxidans [Kim 2008a]
- 55 °C (enzyme assay at); Thermoplasma acidophilum [Bugden 1986]
- 70 °C (half-life is about 15 min); Picrophilus torridus [Reher 2010]
- 80-90 °C; Saccharolobus solfataricus [Kim 2005]

Temperature range:
- 7.5-9 °C; Achromobacter xylosoxidans [Kim 2008a]
- 70-95 °C (70°C: about 40% of maximal activity, 95°C: about 40% of maximal activity); Saccharolobus solfataricus [Kim 2005]

Thermal stability:
- 100 °C (half-life: 3 min); Thermoproteus tenax [Matsubara 2014a]
- 100 °C (half-life: less than 40 min); Saccharolobus solfataricus [Kim 2005]
- 50 °C (48 h, no loss of activity); Thermoproteus tenax [Matsubara 2014a]
- 50 °C (50% loss of activity after 3 h); Penicillium chrysogenum, Penicillium oxalicum [Elshafel 1987]
- 50 °C (heat tolerant); Clostridium pasteurianum [Bender 1974]
- 50 °C (no loss of activity within 3 h); Penicillium chrysogenum [Elshafel 1987]
- 50 °C (reactivation possible after 45 min exposure which leads to complete loss of activity, higher temperatures cause irreversible heat inactivation); Clostridium pasteurianum [Bender 1973]
- 60 °C (no loss of activity upon incubation for 2 h); Picrophilus torridus [Reher 2010]
- 70 °C (half-life: 7 h); Thermoproteus tenax [Matsubara 2014a]
- 80 °C (half-life: 1 h); Thermoproteus tenax [Matsubara 2014a]
- 80 °C (stable for 2 h); Saccharolobus solfataricus [Kim 2005]
- 90 °C (half-life: 120 min); Saccharolobus solfataricus [Kim 2005]
- 90 °C (half-life: 30 min); Thermoproteus tenax [Matsubara 2014a]

Stability:
- rather labile; Alcaligenes sp., Thermoplasma acidophilum [Kersters 1975, Bugden 1986]

Storage:
- -20°C, Tris-HCl buffer, 50% glycerol, 30% loss of activity within 5 months; Clostridium pasteurianum, Alcaligenes sp. [Bender 1973, Kersters 1975]
- -20°C, Tris-HCl buffer, pH 8.0, cell-free extract with inactivated enzyme, several weeks; Clostridium pasteurianum [Bender 1974]
- 0°C, Tris-HCl buffer, pH 8.0-8.8, MgCl2, sodium-D-gluconate, 50% loss of activity after 7 days; Alcaligenes sp. [Kersters 1975]
- 4°C, Tris-HCl buffer, pH 7.1, reactivated enzyme, at least 3 weeks under anaerobic conditions; Clostridium pasteurianum [Bender 1973]

Oxidation stability:
- inactivation by O2, activity restored by sulfhydryl compounds in the presence of Fe2+; Clostridium pasteurianum [Bender 1973]

Cloning:
- into the pGEM-T easy vector for sequencing; Achromobacter xylosoxidans [Kim 2008a]
- vectors for constructing different fusion proteins are used, pET-21a, 6xHis, pET-32a, thioredoxin, Trx, pET-42a, glutathione-S-transferase, GST, and pET-43.1a, N-utilization substance A, NusA; Saccharolobus solfataricus [Kim 2008b]

Purification:
- after ammonium sulfate precipitation chromatography on a Phenyl-Sepharose, a Q-Sepharose, a Mono Q, and a HiTrap desalting column is performed; Achromobacter xylosoxidans [Kim 2008a]
- by centrifugation and gel filtration, 190fold to apparent homogeneity; Picrophilus torridus [Reher 2010]

Application:
- synthesis (highly economic one-step biocatalytic synthesis procedure of 2-keto-3-deoxy-D-gluconate. D-Gluconate is completely converted tostereochemically pure 2-dehydro-3-deoxy-D-gluconate without side-product formation. The final 2-dehydro-3-deoxy-D-gluconate yield is approximately 90%); Thermoproteus tenax [Matsubara 2014a]
- synthesis (highly economic one-step biocatalytic synthesis procedure of 2-oxo-3-deoxy-D-gluconate from D-gluconate using recombinant gluconate dehydratase (GAD) from the hyperthermophilic crenarchaeon Thermoproteus tenax); Thermoproteus tenax [Matsubara 2014a]
- synthesis (one-step biocatalytic synthesis procedure for 2-keto-3-deoxy-D-gluconate from D-gluconate using recombinant gluconate dehydratase. The D-gluconate is completely converted to stereochemically pure D-2-keto-3-deoxy-D-gluconate without side-product formation, the final 2-keto-3-deoxy-D-gluconate yield is approximately 90%, the quantitative and qualitative LC-MS analysis method enables the simultaneous detection of D-gluconate and 2-keto-3-deoxy-D-gluconate and the enzyme can be provided by a simple and rapid procedure involving only two precipitation steps); Thermoproteus tenax [Matsubara 2014b]
- synthesis (utilization for fermentation 2-keto-3-deoxy-D-gluconate proposed, conditions for fermentation); Clostridium pasteurianum, Clostridium aceticum [Bender 1974, Andreesen 1969]

Names used:
- D-gluconate dehydratase; Achromobacter xylosoxidans, Saccharolobus solfataricus, Salmonella enterica subsp. enterica serovar Enteritidis [Kim 2008a, Kim 2008b, Wichelecki 2014]
- GAD; Picrophilus torridus, Haloferax volcanii [Reher 2010, Sutter 2016]
- GlcD; Salmonella enterica subsp. enterica serovar Enteritidis [Wichelecki 2014]
- gluconate dehydratase; Achromobacter xylosoxidans, Saccharolobus solfataricus, Picrophilus torridus [Kim 2008a, Kim 2008b, Reher 2010]
- GNAD; Achromobacter xylosoxidans, Saccharolobus solfataricus [Kim 2008a, Kim 2008b]
- HVO_1488; Haloferax volcanii [Sutter 2016]
- TTX1156; Thermoproteus tenax [Matsubara 2014a]
- TTX1156 (locus name); Thermoproteus tenax [Matsubara 2014a]
- TTX_1156; Thermoproteus tenax [Matsubara 2014b]

References:
[Bender 1973] Bender, R.; Gottschalk, G. Purification and properties of D-gluconate dehydratase from Clostridium pasteurianum (1973), Eur. J. Biochem., 40, 309-321.
[Kersters 1975] Kersters, K.; De Ley, J. D-Gluconate dehydratase from Alcaligenes (1975), Methods Enzymol., 42, 301-304.
[Gottschalk 1982] Gottschalk, G.; Bender, R. D-gluconate dehydratase from Clostridium pasteurianum (1982), Methods Enzymol., 90, 283-287.
[Bender 1974] Bender, R.; Gottschalk, G. Enzymatic synthesis of 2-keto-3-deoxy-D-gluconate from D-gluconate (1974), Anal. Biochem., 61, 275-279.
[Andreesen 1969] Andreesen, J.R.; Gottschalk, G. The occurence of a modified Entner-Doudoroff pathway in Clostridium aceticum (1969), Arch. Microbiol., 69, 160-170.
[Bender 1971] Bender, R.; Andreesen, J.R.; Gottschalk, G. 2-Keto-3-deoxygluconate, an intermediate in the fermentation of gluconate by clostridia (1971), J. Bacteriol., 107, 570-573.
[Tomlinson 1973] Tomlinson, G.A.; Koch, T.K. The metabolism of carbohydrates by extremely halophilic bacteria. Glucose metabolism via a modifiedf Entner-Doudoroff pathway (1973), Can. J. Microbiol., 20, 1085-1091.
[Bugden 1986] Bugden, N.; Danson, M.J. Metabolism of glucose via a modified Entner-Doudoroff pathway in the thermoacidophilic archaebacterium Thermoplasma acidophilum (1986), FEBS Lett., 196, 207-210.
[Green 1984] Green, P.N.; Gibson, D.M. Carbohydrate metabolism in some methylotrophic bacteria (1984), FEMS Microbiol. Lett., 23, 31-34.
[Pitt 1985] Pitt, D.; Mosley, M.J. Enzymes of gluconate metabolism and glycolysis in Penicillium notatum (1985), Antonie van Leeuwenhoek, 51, 353-364.
[Zablotny 1967] Zablotny, R.; Fraenkel, D.G. Glucose and gluconate metabolism in a mutant of Escherichia coli lacking gluconate-6-phosphate dehydrase (1967), J. Bacteriol., 93, 1579-1581.
[Elshafel 1987] Elshafel, A.M. Temperature-dependent behaviour of enzymes of D-gluconate catabolism in Penicillium species (1987), Egypt. J. Microbiol., 2, 167-171.
[Hassan 1986] Hassan, M.M.; Hosseny, E.N.; Elzainy, T.A.; Allam, A.M. Some properties of D-gluconate dehydratase from Penicillium citrinum (1986), Egypt. J. Bot., 29/30, 211-220.
[Kim 2005] Kim, S.; Lee, S.B. Identification and characterization of Sulfolobus solfataricus D-gluconate dehydratase: a key enzyme in the non-phosphorylated Entner-Doudoroff pathway (2005), Biochem. J., 387, 271-280.
[Kim 2008a] Kim, S.; Lee, S.B. Identification and characterization of the bacterial D-gluconate dehydratase in Achromobacter xylosoxidans (2008), Biotechnol. Bioprocess Eng., 13, 436-444.
[Kim 2008b] Kim, S.; Lee, S.B. Soluble expression of archaeal proteins in Escherichia coli by using fusion-partners (2008), Protein Expr. Purif., 62, 116-119.
[Reher 2010] Reher, M.; Fuhrer, T.; Bott, M.; Schoenheit, P. The nonphosphorylative Entner-Doudoroff pathway in the thermoacidophilic euryarchaeon Picrophilus torridus involves a novel 2-keto-3-deoxygluconate-specific aldolase (2010), J. Bacteriol., 192, 964-974.
[Nunn 2010] Nunn, C.E.; Johnsen, U.; Schoenheit, P.; Fuhrer, T.; Sauer, U.; Hough, D.W.; Danson, M.J. Metabolism of pentose sugars in the hyperthermophilic archaea Sulfolobus solfataricus and Sulfolobus acidocaldarius (2010), J. Biol. Chem., 285, 33701-33709.
[Matsubara 2014a] Matsubara, K.; Köhling, R.; Schönenberger, B.; Kouril, T.; Esser, D.; Bräsen, C.; Siebers, B.; Wohlgemuth, R. One-step synthesis of 2-keto-3-deoxy-D-gluconate by biocatalytic dehydration of D-gluconate (2014), J. Biotechnol., 191, 69-77.
[Wichelecki 2014] Wichelecki, D.J.; Balthazor, B.M.; Chau, A.C.; Vetting, M.W.; Fedorov, A.A.; Fedorov, E.V.; Lukk, T.; Patskovsky, Y.V.; Stead, M.B.; Hillerich, B.S.; Seidel, R.D.; Almo, S.C.; Gerlt, J.A. Discovery of function in the enolase superfamily: D-mannonate and D-gluconate dehydratases in the D-mannonate dehydratase subgroup (2014), Biochemistry, 53, 2722-2731.
[Sutter 2016] Sutter, J.M.; Taestensen, J.B.; Johnsen, U.; Soppa, J.; Schoenheit, P. Key enzymes of the semiphosphorylative Entner-Doudoroff pathway in the haloarchaeon Haloferax volcanii characterization of glucose dehydrogenase, gluconate dehydratase, and 2-keto-3-deoxy-6-phosphogluconate aldolase (2016), J. Bacteriol., 198, 2251-2262 .
[Matsubara 2014b] Matsubara, K.; Koehling, R.; Schoenenberger, B.; Kouril, T.; Esser, D.; Braesen, C.; Siebers, B.; Wohlgemuth, R. One-step synthesis of 2-keto-3-deoxy-D-gluconate by biocatalytic dehydration of D-gluconate (2014), J. Biotechnol., 191, 69-77 .